Organism: Homo sapiens
EC: 2.3.1.291, 2.3.1.24
Location: Multi-pass membrane protein (Potential); Endoplasmic reticulum membrane; Multi-pass membrane protein; Nucleus membrane
General function: Involved in sequence-specific DNA binding transcription factor activity
Specific function: May be either a bona fide (dihydro)ceramide synthase or a modulator of its activity. When overexpressed in cells is involved in the production of sphingolipids containing mainly one fatty acid donor (N-linked palmitoyl- (C16) ceramide) in a fumonisin B1-independent manner (By similarity).
Domains: Homeobox (PF00046), TRAM_LAG1_CLN8 (PF03798)

Reactions
Acyl-CoA+Sphingosine = Coenzyme A+N-Acylsphingosine (experimental data; R01496)
Acyl-CoA+Sphinganine = Coenzyme A+Dihydroceramide (experimental data; R06517)

Pathways
sphingolipid metabolism

Associated metabolites
Cer(d18:1/23:0); Cer(d18:1/12:0); Cer(d18:1/18:1(9Z)); Cer(d18:1/16:0); Cer(d18:1/18:0); Cer(d18:1/20:0); Cer(d18:1/22:0); Cer(d18:1/24:1(15Z)); Cer(d18:1/26:0); Cer(d18:1/24:0); Cer(d18:1/25:0); Dihydroceramide; Cer(t18:0/16:0); Cer(d18:0/12:0); Cer(d18:0/14:0); Cer(d18:0/16:0); Cer(d18:0/18:0); Cer(d18:0/18:1(11Z)); Cer(d18:0/18:1(9Z)); Cer(d18:0/20:0); Cer(d18:0/22:0); Cer(d18:0/22:1(13Z)); Cer(d18:0/23:0); Cer(d18:0/24:0); Cer(d18:0/24:1(15Z)); Cer(d18:0/25:0); Cer(d18:0/26:0); Cer(d18:0/26:1(17Z)); Cer(d18:1/14:0); Cer(d18:1/18:1(11Z)); Cer(d18:1/22:1(13Z)); 3-O-Sulfogalactosylceramide (d18:1/24:0); Galabiosylceramide (d18:1/9Z-18:1); Galabiosylceramide (d18:1/16:0); Galabiosylceramide (d18:1/18:0); Galabiosylceramide (d18:1/20:0); Galabiosylceramide (d18:1/22:0); Galabiosylceramide (d18:1/24:1(15Z)); Galabiosylceramide (d18:1/26:1(17Z)); Galabiosylceramide (d18:1/26:0); Galabiosylceramide (d18:1/24:0); Galabiosylceramide (d18:1/25:0); LacCer(d18:1/12:0); LacCer(d18:1/24:1(15Z)); LacCer(d18:1/26:1(17Z)); LacCer(d18:1/26:0); LacCer(d18:1/25:0); Trihexosylceramide (d18:1/12:0); Trihexosylceramide (d18:1/9Z-18:1); Trihexosylceramide (d18:1/16:0); Trihexosylceramide (d18:1/18:0); Trihexosylceramide (d18:1/20:0); Trihexosylceramide (d18:1/22:0); Trihexosylceramide (d18:1/24:1(15Z)); Trihexosylceramide (d18:1/26:1(17Z)); Trihexosylceramide (d18:1/24:0); Trihexosylceramide (d18:1/25:0); Tetrahexosylceramide (d18:1/12:0); Tetrahexosylceramide (d18:1/9Z-18:1); Tetrahexosylceramide (d18:1/16:0); Tetrahexosylceramide (d18:1/18:0); Tetrahexosylceramide (d18:1/20:0); Tetrahexosylceramide (d18:1/22:0); Tetrahexosylceramide (d18:1/24:1(15Z)); Tetrahexosylceramide (d18:1/26:1(17Z)); Tetrahexosylceramide (d18:1/26:0); Tetrahexosylceramide (d18:1/24:0); Tetrahexosylceramide (d18:1/25:0); GlcCer(d18:1/12:0); GlcCer(d18:1/9Z-18:1); GlcCer(d18:1/16:0); GlcCer(d18:1/18:0); GlcCer(d18:1/20:0); GlcCer(d18:1/22:0); GlcCer(d18:1/24:1(15Z)); GlcCer(d18:1/26:1(17Z)); GlcCer(d18:1/26:0); GlcCer(d18:1/24:0); GlcCer(d18:1/25:0); LacCer(d18:1/16:0); Galactosylceramide (d18:1/16:0); Galactosylceramide (d18:1/18:0); Galactosylceramide (d18:1/20:0); Galactosylceramide (d18:1/22:0); Galactosylceramide (d18:1/24:1(15Z)); Galactosylceramide (d18:1/26:1(17Z)); Galactosylceramide (d18:1/18:1(9Z)); LacCer(d18:1/18:0); Lactosyceramide (d18:1/18:1(9Z)); LacCer(d18:1/22:0); LacCer(d18:1/24:0); Inositol-P-ceramide; Mannosyl-diinositol-phosphorylceramide; Mannosyl-inositol-phosphorylceramide; 3-O-Sulfogalactosylceramide (d18:1/12:0); 3-O-Sulfogalactosylceramide (d18:1/14:0); 3-O-Sulfogalactosylceramide (d18:1/16:0); 3-O-Sulfogalactosylceramide (d18:1/18:0); 3-O-Sulfogalactosylceramide (d18:1/20:0); 3-O-Sulfogalactosylceramide (d18:1/22:0); 3-O-Sulfogalactosylceramide (d18:1/18:1(9Z)); 3-O-Sulfogalactosylceramide (d18:1/24:1(15Z)); 3-O-Sulfogalactosylceramide (d18:1/26:1(17Z)); Galactosylceramide (d18:1/12:0); Galactosylceramide (d18:1/14:0); Sphingosine; Coenzyme A; Sphinganine

Gene Ontology
Biological process: ceramide biosynthetic process; phospholipid metabolic process; small molecule metabolic process
Cellular component: nuclear membrane; endoplasmic reticulum membrane; integral to membrane
Component: membrane part; intrinsic to membrane; integral to membrane; cell part
Function: dna binding; sequence-specific dna binding; sequence-specific dna binding transcription factor activity; nucleic acid binding; binding
Molecular function: sequence-specific DNA binding transcription factor activity; sphingosine N-acyltransferase activity; sequence-specific DNA binding
Process: biological regulation; regulation of biological process; regulation of metabolic process; regulation of macromolecule metabolic process; regulation of gene expression; regulation of transcription; regulation of transcription, dna-dependent

References
PMID 15489334, PMID 17081983

Protein: Ceramide synthase 5 (gene CERS5, UniProt Q8N5B7, HMDBP10978); also called CerS5, LAG1 longevity assurance homolog 5